Candidate Homo sapiens genes, from OCR of the figure and alias matching: EGFR, STAT3, BAX

Caption: Schematic representation of the protective function of DHM on renal oxidative stress, inflammation, and mitochondrial-induced apoptosis by regulating the EGFR/HSP27/STAT3 signaling pathway in CP-induced AKI. DHM: dihydromyricetin; EGFR: epidermal growth factor receptor; HSP27: heat shock protein 27; ROS: reactive oxygen species; STAT3: signal transducer and activator of transcription 3
Paper: Dihydromyricetin protects against cisplatin-induced renal injury and mitochondria-mediated apoptosis via the EGFR/HSP27/STAT3 signaling pathway. Zheming Xu, et al. Ren Fail. 2025 Apr 14;47(1). PMC12001862, F9
Pathway figure: Protective function of DHM on renal oxidative stress, inflammation, and mitochondrial-induced apoptosis by regulating the EGFR/HSP27/STAT3 signaling pathway in CP-induced AKI
